Groups (cpd29299) in ModelSEED biochemistry

Synonyms: Superatoms

MetaCyc Groups

Formed in:
- Groups [outside] <=> Groups [inside] (rxn29497)
- Na+ [outside] + Groups [outside] <=> Na+ [inside] + Groups [inside] (rxn29792)